CSE1L (Homo sapiens): relations recorded in Comparative Toxicogenomics Database
Gene-to-gene relations here were derived automatically, often by joining two papers through a shared chemical. They need not mean that one gene acts on the other.

CSE1L controls expression of TP53 [PMID 18377724].
CSE1L has its expression controlled by TP53 [PMID 15016801].
CSE1L has its state changed by AQP7 [PMID 11972053, 32406909]; AQP9 [PMID 11972053, 19341753, 32406909]; AS3MT [PMID 28537708, 32406909]; CTSL [PMID 23968587, 32406909]; FLOT1 [PMID 22669515, 25895662]; FLOT2 [PMID 22669515, 25895662]; GSTO1 [PMID 16930657, 32406909]; OGA; PNP [PMID 12928150, 19248796, 32406909]; SLCO1B1 [PMID 16479312, 32406909].
CSE1L is affected by (-)-epigallocatechin 3-gallate [PMID 31195006]; 2,3,7,8-tetrachlorodibenzodioxine [PMID 21570461, 22574217]; 5-aza-2'-deoxycytidine [PMID 23300844]; 5-fluorouracil; Arsenic [PMID 25304211]; Bisphenol B [PMID 34186270]; Copper [PMID 20931265, 24690739]; Enterolactone [PMID 19167446]; N(alpha)-methyl-L-tryptophan [PMID 31054353]; Resveratrol [PMID 19167446]; aflatoxin B1 [PMID 22100608, 27153756]; all-trans-retinoic acid [PMID 16140955, 33167477]; aristolochic acid A [PMID 33212167]; arsenite(3-) [PMID 32406909]; benzo[a]pyrene [PMID 27901495]; benzo[a]pyrene diol epoxide I [PMID 19150397]; bisphenol A [PMID 21786754, 29275510, 30816183, 30903817, 34186270, 34947998 and 1 more]; bisphenol F [PMID 34186270]; cadmium atom [PMID 35301059]; calcitriol [PMID 12798352, 21592394]; cisplatin [PMID 23300844]; coumestrol [PMID 19167446]; cyclosporin A [PMID 20106945, 25562108]; dicrotophos [PMID 28302478]; dioxygen [PMID 26516004].
CSE1L is affected by disulfiram [PMID 24690739]; doxorubicin [PMID 29385562]; enzyme inhibitor [PMID 23301498]; ivermectin [PMID 32959892]; kojic acid [PMID 16595896]; methylmercury chloride [PMID 28001369]; ozone [PMID 35430440]; pentachlorophenol [PMID 11064002]; ribonucleotide; silicon dioxide [PMID 25895662]; sunitinib [PMID 31533062]; testosterone [PMID 21592394]; tetrachlorohydroquinone [PMID 11064002]; thiophenes [PMID 16140955]; thiosemicarbazone [PMID 20931265]; trichostatin A [PMID 28542535]; tunicamycin [PMID 29453283]; ursodeoxycholic acid [PMID 18422935].
CSE1L is in a complex with G3BP1.